One subsystem of iCstr1054FB23 (BioModels MODEL2304270001), a genome-scale metabolic model of Corynebacterium striatum: 507 reactions and 414 genes (part 1 of 3).

1. 3-hydroxycinnamate hydroxylase, EC 1.14.13.127
   3-hydroxycinnamic acid + H+ + NADH + O2 -> 2,3-dihydroxicinnamic acid + H2O + NAD+  (default)
   Genes: I6I11_08980

2. 2,3-dihydroxycinnamate 1,2-dioxygenase, EC 1.13.11.16
   2,3-dihydroxicinnamic acid + O2 -> H+ + 2-hydroxy-6-ketononatrienedioate  (default)

3. 4-Aminobutyraldehyde:NAD+ oxidoreductase, EC 1.2.1.3
   4-Aminobutanal + H2O + NADP+ <-> 4-Aminobutanoate + 2 H+ + NADPH  (default)
   Genes: I6I11_07350 or I6I11_08925

4. 4-aminobutyrate transaminase, EC 2.6.1.19
   4-Aminobutanoate + 2-Oxoglutarate -> L-Glutamate + Succinic semialdehyde  (default)
   Genes: I6I11_12845

5. 2 aminoadipate transaminase, EC 2.6.1.39
   2 Oxoadipate + L-Glutamate <-> L 2 Aminoadipate + 2-Oxoglutarate  (default)
   Genes: I6I11_10105

6. Acetylornithine transaminase, EC 2.6.1.11
   N2-Acetyl-L-ornithine + 2-Oxoglutarate <-> N-Acetyl-L-glutamate 5-semialdehyde + L-Glutamate  (default)
   Genes: I6I11_02840

7. N-acetyl-g-glutamyl-phosphate reductase, EC 1.2.1.38
   N-Acetyl-L-glutamate 5-semialdehyde + NADP+ + Phosphate <-> N-Acetyl-L-glutamyl 5-phosphate + H+ + NADPH  (default)
   Genes: I6I11_02855

8. N-acetylglutamate synthase, EC 2.3.1.1
   Acetyl-CoA + L-Glutamate -> N-Acetyl-L-glutamate + CoA + H+  (default)

9. Acetylglutamate kinase, EC 2.7.2.8
   N-Acetyl-L-glutamate + ATP -> N-Acetyl-L-glutamyl 5-phosphate + ADP  (default)
   Genes: I6I11_02845

10. Ornithine transacetylase, EC 2.3.1.35
   N2-Acetyl-L-ornithine + L-Glutamate <-> N-Acetyl-L-glutamate + L-Ornithine  (default)
   Genes: I6I11_02850

11. Ornithine carbamoyltransferase, EC 2.1.3.3
   Carbamoyl phosphate + L-Ornithine <-> L-Citrulline + H+ + Phosphate  (default)
   Genes: I6I11_02835

12. Argininosuccinate synthase, EC 6.3.4.5
   L-Aspartate + ATP + L-Citrulline -> AMP + N(omega)-(L-Arginino)succinate + H+ + Diphosphate  (default)
   Genes: I6I11_02825

13. Argininosuccinate lyase, EC 4.3.2.1
   N(omega)-(L-Arginino)succinate <-> L-Arginine + Fumarate  (default)
   Genes: I6I11_02820

14. Arginine deiminase, EC 3.5.3.6
   L-Arginine + H2O -> L-Citrulline + Ammonium  (default)
   Genes: I6I11_12735

15. Arginase, EC 3.5.3.1
   L-Arginine + H2O -> L-Ornithine + Urea  (default)

16. Ornithine cyclodeaminase, EC 4.3.1.12
   L-Ornithine <-> Ammonium + L-Proline  (default)
   Genes: I6I11_12820

17. Proline dehydrogenase, EC 1.5.-.-, 1.5.99.8
   FAD + L-Proline -> 1-Pyrroline-5-carboxylate + FADH2 + 3 H+  (default)
   Genes: I6I11_07395

18. 1-pyrroline-5-carboxylate dehydrogenase, EC 1.2.1.88, 1.5.1.12
   1-Pyrroline-5-carboxylate + 2 H2O + NAD+ -> L-Glutamate + H+ + NADH  (default)
   Genes: I6I11_07395

19. L-alanine transaminase, EC 2.6.1.2
   2-Oxoglutarate + L-Alanine <-> L-Glutamate + Pyruvate  (default)
   Genes: I6I11_07460 or I6I11_00975

20. 5-aminopentanoate:2-oxoglutarate aminotransferase, EC 2.6.1.48
   5-Aminopentanoate + 2-Oxoglutarate <-> L-Glutamate + 5-Oxopentanoate  (default)

21. Aspartate transaminase, EC 2.6.1.1
   2-Oxoglutarate + L-Aspartate <-> L-Glutamate + Oxaloacetate  (default)
   Genes: I6I11_07460 or I6I11_12780

22. Dihydrofolate synthase, EC 6.3.2.12, 6.3.2.17
   ATP + Dihydropteroate + L-Glutamate -> ADP + 7,8-Dihydrofolate + H+ + Phosphate  (default)
   Genes: I6I11_05845

23. Dihydrofolate reductase, EC 1.5.1.3
   7,8-Dihydrofolate + H+ + NADPH <-> NADP+ + 5,6,7,8-Tetrahydrofolate  (default)

24. Phosphoribosylaminoimidazolecarboxamide formyltransferase, EC 2.1.2.3
   10-Formyltetrahydrofolate + 5-Amino-1-(5-Phospho-D-ribosyl)imidazole-4-carboxamide <-> 5-Formamido-1-(5-phospho-D-ribosyl)imidazole-4-carboxamide + 5,6,7,8-Tetrahydrofolate  (default)
   Genes: I6I11_13650

25. IMP cyclohydrolase, EC 2.1.2.3, 3.5.4.10
   H2O + IMP <-> 5-Formamido-1-(5-phospho-D-ribosyl)imidazole-4-carboxamide  (default)
   Genes: I6I11_13650

26. Formate-tetrahydrofolate ligase, EC 6.3.4.3
   ATP + Formate + 5,6,7,8-Tetrahydrofolate -> 10-Formyltetrahydrofolate + ADP + Phosphate  (default)
   Genes: I6I11_02460

27. Phosphoribosylglycinamide formyltransferase, EC 2.1.2.2
   10-Formyltetrahydrofolate + N1-(5-Phospho-D-ribosyl)glycinamide <-> N2-Formyl-N1-(5-phospho-D-ribosyl)glycinamide + H+ + 5,6,7,8-Tetrahydrofolate  (default)
   Genes: I6I11_07240 or I6I11_13645

28. Glycine cleavage complex, EC 2.1.2.10
   S Aminomethyldihydrolipoylprotein CH6NS2X + 5,6,7,8-Tetrahydrofolate -> Dihydrolipolprotein H2S2X + 5,10-Methylenetetrahydrofolate + Ammonium  (default)
   Genes: I6I11_04885 or (I6I11_04885 and I6I11_04890)

29. Glycine hydroxymethyltransferase, reversible, EC 2.1.2.1
   L-Serine + 5,6,7,8-Tetrahydrofolate <-> Glycine + H2O + 5,10-Methylenetetrahydrofolate  (default)
   Genes: I6I11_00665

30. Glycine-cleavage complex, EC 1.4.4.2
   Glycine + H+ + Lipoylprotein S2X -> S Aminomethyldihydrolipoylprotein CH6NS2X + CO2  (default)
   Genes: I6I11_04880 or I6I11_04885

31. Glycine Cleavage System, EC 1.4.4.2, 1.8.1.4, 2.1.2.10
   Glycine + NAD+ + 5,6,7,8-Tetrahydrofolate -> CO2 + 5,10-Methylenetetrahydrofolate + NADH + Ammonium  (default)
   Genes: I6I11_04880 or I6I11_04885 or I6I11_04890 or (I6I11_04880 and I6I11_04890)

32. Glycine cleavage system, cytosol, EC 1.4.4.2, 1.8.1.4, 2.1.2.10
   CO2 + 5,10-Methylenetetrahydrofolate + NADH + Ammonium -> Glycine + NAD+ + 5,6,7,8-Tetrahydrofolate  (default)
   Genes: I6I11_04885

33. Phosphoribosylglycinamide synthase, EC 6.3.4.13
   ATP + Glycine + 5-Phospho-beta-D-ribosylamine <-> ADP + N1-(5-Phospho-D-ribosyl)glycinamide + H+ + Phosphate  (default)
   Genes: I6I11_06755

34. GAR transformylase-T, EC 2.1.2.-
   ATP + Formate + N1-(5-Phospho-D-ribosyl)glycinamide -> ADP + N2-Formyl-N1-(5-phospho-D-ribosyl)glycinamide + H+ + Phosphate  (default)
   Genes: I6I11_07240

35. 3-methyl-2-oxobutanoate hydroxymethyltransferase, EC 2.1.2.11
   3-Methyl-2-oxobutanoate + H2O + 5,10-Methylenetetrahydrofolate -> 2-Dehydropantoate + 5,6,7,8-Tetrahydrofolate  (default)
   Genes: I6I11_05855

36. 2-dehydropantoate 2-reductase, EC 1.1.1.169
   2-Dehydropantoate + H+ + NADPH -> NADP+ + (R)-Pantoate  (default)
   Genes: I6I11_06975

37. Pantothenate synthase, EC 6.3.2.1
   Beta-Alanine + ATP + (R)-Pantoate -> AMP + H+ + (R)-Pantothenate + Diphosphate  (default)
   Genes: I6I11_06980 or I6I11_05860

38. Pantothenate kinase, EC 2.7.1.33
   ATP + (R)-Pantothenate -> D-4'-Phosphopantothenate + ADP + H+  (default)
   Genes: I6I11_00660

39. 4'-Phosphopantothenate:L-cysteine ligase, EC 6.3.2.5
   D-4'-Phosphopantothenate + ATP + L-Cysteine -> N-((R)-4-Phosphopantothenoyl)-L-cysteine + AMP + H+ + Diphosphate  (default)
   Genes: I6I11_02110

40. Phosphopantothenoylcysteine decarboxylase, EC 4.1.1.36
   N-((R)-4-Phosphopantothenoyl)-L-cysteine + H+ -> CO2 + Pantetheine 4'-phosphate  (default)
   Genes: I6I11_02110

41. Pantetheine-phosphate adenylyltransferase, EC 2.7.7.3
   ATP + H+ + Pantetheine 4'-phosphate -> Dephospho-CoA + Diphosphate  (default)
   Genes: I6I11_02030

42. Dephospho-CoA kinase, EC 2.7.1.24
   ATP + Dephospho-CoA -> ADP + CoA + H+  (default)
   Genes: I6I11_02945

43. ATP:pantetheine 4-phosphotransferase, EC 2.7.1.33, 2.7.1.34
   ATP + Pantetheine <-> ADP + H+ + Pantetheine 4'-phosphate  (default)
   Genes: I6I11_00660

44. Methylenetetrahydrofolate dehydrogenase (NADP), EC 1.5.1.5
   5,10-Methylenetetrahydrofolate + NADP+ <-> 5,10-Methenyltetrahydrofolate + NADPH  (default)
   Genes: I6I11_12050

45. Methenyltetrahydrofolate cyclohydrolase, EC 1.5.1.15, 3.5.4.9
   H2O + 5,10-Methenyltetrahydrofolate <-> 10-Formyltetrahydrofolate + H+  (default)
   Genes: I6I11_12050 or I6I11_02460

46. 5,10-methylenetetrahydrofolate reductase (NADH), EC 1.5.1.20
   H+ + 5,10-Methylenetetrahydrofolate + NADH -> 5-Methyltetrahydrofolate + NAD+  (default)
   Genes: I6I11_09290

47. Methionine synthase, EC 2.1.1.13
   5-Methyltetrahydrofolate + L-Homocysteine -> L-Methionine + 5,6,7,8-Tetrahydrofolate  (default)
   Genes: I6I11_09295

48. Methionine adenosyltransferase, EC 2.5.1.6
   ATP + H2O + L-Methionine -> S-Adenosyl-L-methionine + Phosphate + Diphosphate  (default)
   Genes: I6I11_02115

49. Adenosylmethionine decarboxylase, EC 4.1.1.50
   S-Adenosyl-L-methionine + H+ -> S-Adenosylmethioninamine + CO2  (default)

50. Spermidine synthase, EC 2.5.1.16
   S-Adenosylmethioninamine + Putrescine -> 5-Methylthioadenosine + H+ + Spermidine  (default)
   Genes: I6I11_09905

51. Methylthioadenosine nucleosidase, EC 3.2.2.16, 3.2.2.9
   5-Methylthioadenosine + H2O -> 5-Methylthio-D-ribose + Adenine  (default)
   Genes: I6I11_07405

52. 5-methylthioribose kinase, EC 2.7.1.100
   5-Methylthio-D-ribose + ATP -> 5-Methylthio-5-deoxy-D-ribose 1-phosphate + ADP + H+  (default)

53. 5-methylthioribose-1-phosphate isomerase, EC 5.3.1.23
   5-Methylthio-5-deoxy-D-ribose 1-phosphate <-> 5-Methylthio-5-deoxy-D-ribulose 1-phosphate  (default)

54. Adenine phosphoribosyltransferase, EC 2.4.2.7, 2.4.2.8
   Adenine + 5-Phospho-alpha-D-ribose 1-diphosphate -> AMP + Diphosphate  (default)
   Genes: I6I11_03180

55. Adenosylmethionine-8-amino-7-oxononanoate transaminase, EC 2.6.1.62
   8-Amino-7-oxononanoate + S-Adenosyl-L-methionine <-> S-Adenosyl-4-methylthio-2-oxobutanoate + 7,8-Diaminononanoate  (default)
   Genes: I6I11_09465

56. Dethiobiotin synthase, EC 6.3.3.3
   ATP + CO2 + 7,8-Diaminononanoate -> ADP + Dethiobiotin + 3 H+ + Phosphate  (default)
   Genes: I6I11_09460

57. Oxygen Independent coproporphyrinogen-III oxidase, EC 1.3.98.3, 1.3.99.22
   2 S-Adenosyl-L-methionine + Coproporphyrinogen III -> 2 CO2 + 2 5'-Deoxyadenosine + 2 L-Methionine + Protoporphyrinogen IX  (default)
   Genes: I6I11_05455

58. Homocysteine S-methyltransferase, EC 2.1.1.10
   S-Adenosyl-L-methionine + L-Homocysteine -> S-Adenosyl-L-homocysteine + H+ + L-Methionine  (default)
   Genes: I6I11_12570 or I6I11_04710

59. S-adenosylhomocysteine nucleosidase, EC 3.2.2.9
   S-Adenosyl-L-homocysteine + H2O -> Adenine + S-Ribosyl-L-homocysteine  (default)
   Genes: I6I11_07405

60. S-ribosylhomocysteine cleavage enzyme, EC 4.4.1.21
   S-Ribosyl-L-homocysteine -> 4,5-dihydroxy-2,3-pentanedione + L-Homocysteine  (default)
   Genes: I6I11_10630

61. Adenosylhomocysteinase, EC 3.3.1.1
   S-Adenosyl-L-homocysteine + H2O <-> Adenosine + L-Homocysteine  (default)

62. Adenosine hydrolase, EC 3.2.2.1, 3.2.2.7, 3.2.2.8
   Adenosine + H2O -> Adenine + D-Ribose  (default)
   Genes: I6I11_03450

63. 5 methyltetrahydropteroyltriglutamate homocysteine S methyltransferase, EC 2.1.1.14
   L-Homocysteine + 5 Methyltetrahydropteroyltri L glutamate C25H36N8O12 -> Tetrahydropteroyltri L glutamate C24H34N8O12 + L-Methionine  (default)
   Genes: I6I11_09295

64. O succinylhomoserine lyase  H2S, EC 2.5.1.-, 2.5.1.48
   Hydrogen sulfide + O-Succinyl-L-homoserine <-> L-Homocysteine + Succinate  (default)

65. Methylisocitrate lyase, EC 4.1.3.30
   Methylisocitrate <-> Pyruvate + Succinate  (default)
   Genes: I6I11_12290

66. 2-aceto-2-hydroxybutanoate synthase, EC 2.2.1.6
   2-Oxobutanoate + H+ + Pyruvate -> (S)-2-Aceto-2-hydroxybutanoate + CO2  (default)
   Genes: I6I11_12895 or I6I11_01720 or I6I11_01725

67. Acetolactate synthase, EC 2.2.1.6
   H+ + 2 Pyruvate -> (S)-2-Acetolactate + CO2  (default)
   Genes: I6I11_12895 or (I6I11_01720 and I6I11_01725)

68. Ketol-acid reductoisomerase (2,3-dihydroxy-3-methylbutanoate), EC 1.1.1.383, 1.1.1.86
   (R)-2,3-Dihydroxy-3-methylbutanoate + NADP+ <-> (S)-2-Acetolactate + H+ + NADPH  (default)
   Genes: I6I11_01730

69. D-alanine transaminase, EC 2.6.1.21
   2-Oxoglutarate + D-Alanine <-> D-Glutamate + Pyruvate  (default)
   Genes: I6I11_11460

70. Glutamate racemase, EC 5.1.1.3
   D-Glutamate <-> L-Glutamate  (default)
   Genes: I6I11_06325

71. Glutamine synthetase, EC 6.3.1.2
   ATP + L-Glutamate + Ammonium -> ADP + L-Glutamine + H+ + Phosphate  (default)
   Genes: I6I11_04960 or I6I11_05035

72. Anthranilate synthase, EC 4.1.3.27
   Chorismate + L-Glutamine -> Anthranilate + L-Glutamate + H+ + Pyruvate  (default)
   Genes: I6I11_08995 or (I6I11_08990 and I6I11_08995) or (I6I11_08990 and I6I11_09000)

73. Anthranilate phosphoribosyltransferase, EC 2.4.2.18
   Anthranilate + 5-Phospho-alpha-D-ribose 1-diphosphate -> Diphosphate + N-(5-Phospho-D-ribosyl)anthranilate  (default)
   Genes: I6I11_08995 or I6I11_09000

74. Phosphoribosylanthranilate isomerase (irreversible), EC 5.3.1.24
   N-(5-Phospho-D-ribosyl)anthranilate -> 1-(2-Carboxyphenylamino)-1-deoxy-D-ribulose 5-phosphate  (default)
   Genes: I6I11_09005 or I6I11_04450

75. Indole-3-glycerol-phosphate synthase, EC 4.1.1.48
   1-(2-Carboxyphenylamino)-1-deoxy-D-ribulose 5-phosphate + H+ -> C'-(3-Indolyl)-glycerol 3-phosphate + CO2 + H2O  (default)
   Genes: I6I11_08995 or I6I11_09005 or I6I11_04425

76. Tryptophan synthase (indoleglycerol phosphate), EC 4.2.1.20
   C'-(3-Indolyl)-glycerol 3-phosphate + L-Serine -> Glyceraldehyde 3-phosphate + H2O + L-Tryptophan  (default)
   Genes: I6I11_09010 or (I6I11_09010 and I6I11_09015)

77. 1-deoxy-D-xylulose 5-phosphate synthase, EC 2.2.1.7
   Glyceraldehyde 3-phosphate + H+ + Pyruvate -> CO2 + 1-deoxy-D-xylulose 5-phosphate  (default)
   Genes: I6I11_03350

78. 1-deoxy-D-xylulose reductoisomerase, EC 1.1.1.267
   1-deoxy-D-xylulose 5-phosphate + H+ + NADPH -> 2-C-methyl-D-erythritol 4-phosphate + NADP+  (default)
   Genes: I6I11_04115

79. 2-C-methyl-D-erythritol 4-phosphate cytidylyltransferase, EC 2.7.7.60
   2-C-methyl-D-erythritol 4-phosphate + CTP + H+ -> 4-(cytidine 5'-diphospho)-2-C-methyl-D-erythritol + Diphosphate  (default)
   Genes: I6I11_06900

80. 4-(cytidine 5'-diphospho)-2-C-methyl-D-erythritol kinase, EC 2.7.1.148
   4-(cytidine 5'-diphospho)-2-C-methyl-D-erythritol + ATP -> 2-phospho-4-(cytidine 5'-diphospho)-2-C-methyl-D-erythritol + ADP + H+  (default)
   Genes: I6I11_00235

81. 2-C-methyl-D-erythritol 2,4-cyclodiphosphate synthase, EC 4.6.1.12
   2-phospho-4-(cytidine 5'-diphospho)-2-C-methyl-D-erythritol -> 2-C-methyl-D-erythritol 2,4-cyclodiphosphate + CMP  (default)
   Genes: I6I11_06895

82. Fructose-bisphosphate aldolase, EC 4.1.2.13
   D-Fructose 1,6-bisphosphate <-> Dihydroxyacetone phosphate + Glyceraldehyde 3-phosphate  (default)
   Genes: I6I11_07270

83. Methylglyoxal synthase, EC 4.2.3.3
   Dihydroxyacetone phosphate -> Methylglyoxal + Phosphate  (default)
   Genes: none (spontaneous)

84. Alcohol dehydrogenase (L-lactaldehyde), EC 1.1.1.21, 1.1.1.6, 1.1.1.78
   L-Lactaldehyde + NAD+ <-> H+ + Methylglyoxal + NADH  (default)

85. Aldose reductase (methylglyoxal), EC 1.1.1.-
   H+ + Methylglyoxal + NADPH -> Acetol cytosol + NADP+  (default)
   Genes: I6I11_05980

86. Lactoylglutathione lyase, EC 4.4.1.5
   Reduced glutathione + Methylglyoxal -> (R)-S-Lactoylglutathione  (default)
   Genes: I6I11_10965

87. Hydroxyacylglutathione hydrolase, EC 3.1.2.6
   H2O + (R)-S-Lactoylglutathione -> Reduced glutathione + H+ + D-Lactate  (default)
   Genes: I6I11_10345 or I6I11_10965

88. Glutathione oxidoreductase, EC 1.8.1.7
   Oxidized glutathione + H+ + NADPH <-> 2 Reduced glutathione + NADP+  (default)
   Genes: I6I11_04090

89. Glutathione peridoxase, EC 1.11.1.9
   2 Reduced glutathione + Hydrogen peroxide -> Oxidized glutathione + 2 H2O  (default)
   Genes: I6I11_03725

90. D-lactate dehydrogenase, EC 1.1.1.28
   D-Lactate + NAD+ <-> H+ + NADH + Pyruvate  (default)
   Genes: I6I11_05740

91. L Arginine pyruvate transaminase, EC 2.6.1.84
   L-Arginine + Pyruvate <-> 2-Oxoarginine + L-Alanine  (default)

92. Alanine racemase, EC 5.1.1.1
   L-Alanine <-> D-Alanine  (default)
   Genes: I6I11_11770 or I6I11_04645

93. D-alanine-D-alanine ligase (reversible), EC 6.3.2.4
   2 D-Alanine + ATP <-> ADP + D-Alanyl-D-alanine + H+ + Phosphate  (default)
   Genes: I6I11_01990 or I6I11_04660

94. 8-amino-7-oxononanoate synthase, EC 2.3.1.47
   L-Alanine + H+ + Pimeloyl-CoA <-> 8-Amino-7-oxononanoate + CO2 + CoA  (default)

95. UDP-N-acetylmuramoyl-L-alanine synthetase, EC 6.3.2.8
   L-Alanine + ATP + UDP-N-acetylmuramate -> ADP + H+ + Phosphate + UDP-N-acetylmuramoyl-L-alanine  (default)
   Genes: I6I11_04665

96. UDP-N-acetylmuramoyl-L-alanyl-D-glutamate synthetase, EC 6.3.2.9
   ATP + D-Glutamate + UDP-N-acetylmuramoyl-L-alanine -> ADP + H+ + Phosphate + UDP-N-acetylmuramoyl-L-alanyl-D-glutamate  (default)
   Genes: I6I11_04680

97. Valine-pyruvate aminotransferase, EC 2.6.1.66
   3-Methyl-2-oxobutanoate + L-Alanine <-> Pyruvate + L-Valine  (default)
   Genes: I6I11_12095

98. L-lactate dehydrogenase, EC 1.1.1.27
   L-Lactate + NAD+ <-> H+ + NADH + Pyruvate  (default)
   Genes: I6I11_08230

99. Pyruvate carboxylase, EC 6.4.1.1
   ATP + Bicarbonate + Pyruvate -> ADP + H+ + Oxaloacetate + Phosphate  (default)
   Genes: I6I11_12315

100. Citrate synthase, EC 2.3.3.1, 2.3.3.16, 2.3.3.3
   Acetyl-CoA + H2O + Oxaloacetate -> Citrate + CoA + H+  (default)
   Genes: I6I11_13415

101. Aconitate hydratase, EC 4.2.1.3
   Citrate <-> Isocitrate  (default)
   Genes: I6I11_02345

102. Isocitrate dehydrogenase (NADP), EC 1.1.1.42
   Isocitrate + NADP+ <-> 2-Oxoglutarate + CO2 + NADPH  (default)
   Genes: I6I11_12135 or I6I11_12160

103. Cysteine transaminase, EC 2.6.1.1, 2.6.1.3
   2-Oxoglutarate + L-Cysteine -> L-Glutamate + Mercaptopyruvate  (default)
   Genes: I6I11_12780

104. Glutamate 5-kinase, EC 2.7.2.11
   ATP + L-Glutamate -> ADP + L-Glutamate 5-phosphate  (default)
   Genes: I6I11_05745

105. Glutamate-5-semialdehyde dehydrogenase, EC 1.2.1.41
   L-Glutamate 5-phosphate + H+ + NADPH -> L-Glutamate 5-semialdehyde + NADP+ + Phosphate  (default)
   Genes: I6I11_05705

106. L-glutamate 5-semialdehyde dehydratase (spontaneous)
   L-Glutamate 5-semialdehyde -> 1-Pyrroline-5-carboxylate + H2O + H+  (default)
   Genes: none (spontaneous)

107. Pyrroline-5-carboxylate reductase, EC 1.5.1.2
   1-Pyrroline-5-carboxylate + 2 H+ + NADPH -> NADP+ + L-Proline  (default)
   Genes: I6I11_10900

108. Pyrroline-5-carboxylate reductase(nadh), EC 1.5.1.2, 1.5.99.8
   1-Pyrroline-5-carboxylate + 2 H+ + NADH -> NAD+ + L-Proline  (default)
   Genes: I6I11_10900

109. PUTA3, EC 1.2.1.88, 1.5.1.12
   L-Glutamate 5-semialdehyde + H2O + NAD+ -> L-Glutamate + 2 H+ + NADH  (default)
   Genes: I6I11_07395

110. Glutamate dehydrogenase (NADP), EC 1.4.1.13, 1.4.1.3, 1.4.1.4
   L-Glutamate + H2O + NADP+ <-> 2-Oxoglutarate + H+ + NADPH + Ammonium  (default)
   Genes: I6I11_04385

111. Isoleucine transaminase, EC 2.6.1.42
   2-Oxoglutarate + L-Isoleucine <-> (S)-3-Methyl-2-oxopentanoate + L-Glutamate  (default)
   Genes: I6I11_04855

112. Glutamyl-tRNA synthetase, EC 6.1.1.17, 6.1.1.24
   ATP + L-Glutamate + TRNA (Glu) -> AMP + L-Glutamyl-tRNA(Glu) + Diphosphate  (default)
   Genes: I6I11_10055 or I6I11_01920

113. Glutamyl-tRNA reductase, EC 1.2.1.70
   L-Glutamyl-tRNA(Glu) + H+ + NADPH -> L-Glutamate 1-semialdehyde + NADP+ + TRNA (Glu)  (default)
   Genes: I6I11_10925

114. Glutamate-1-semialdehyde aminotransferase, EC 5.4.3.8
   L-Glutamate 1-semialdehyde <-> 5-Amino-4-oxopentanoate  (default)
   Genes: I6I11_11010

115. Porphobilinogen synthase, EC 4.2.1.24
   2 5-Amino-4-oxopentanoate -> 2 H2O + H+ + Porphobilinogen  (default)
   Genes: I6I11_10940

116. Hydroxymethylbilane synthase, EC 2.5.1.61, 4.3.1.8
   H2O + 4 Porphobilinogen -> Hydroxymethylbilane + 4 Ammonium  (default)
   Genes: I6I11_10930

117. Uroporphyrinogen-III synthase, EC 4.2.1.75
   Hydroxymethylbilane -> H2O + Uroporphyrinogen III  (default)
   Genes: I6I11_10935

118. Uroporphyrinogen methyltransferase, EC 2.1.1.107
   2 S-Adenosyl-L-methionine + Uroporphyrinogen III -> 2 S-Adenosyl-L-homocysteine + Dihydrosirohydrochlorin + H+  (default)
   Genes: I6I11_12970

119. Sirohydrochlorin dehydrogenase (NAD), EC 1.3.1.76
   Dihydrosirohydrochlorin + NAD+ -> 2 H+ + NADH + Sirohydrochlorin  (default)
   Genes: I6I11_12970

120. Sirohydrochlorin ferrochelatase, EC 4.99.1.4
   Fe2+ + Sirohydrochlorin -> 2 H+ + Siroheme C42H36FeN4O16  (default)
   Genes: I6I11_12960 or I6I11_12970

121. Uroporphyrinogen decarboxylase (uroporphyrinogen III), EC 4.1.1.37
   4 H+ + Uroporphyrinogen III -> 4 CO2 + Coproporphyrinogen III  (default)
   Genes: I6I11_10955

122. Coproporphyrinogen oxidase (O2 required), EC 1.3.3.3
   Coproporphyrinogen III + 2 H+ + O2 -> 2 CO2 + 2 H2O + Protoporphyrinogen IX  (default)
   Genes: I6I11_05455

123. Histidinol-phosphate transaminase, EC 2.6.1.9
   L-Glutamate + 3-(Imidazol-4-yl)-2-oxopropyl phosphate -> 2-Oxoglutarate + L-Histidinol phosphate  (default)
   Genes: I6I11_09870 or I6I11_04475

124. Leucine transaminase, EC 2.6.1.42, 2.6.1.6, 2.6.1.67
   2-Oxoglutarate + L-Leucine <-> 4-Methyl-2-oxopentanoate + L-Glutamate  (default)
   Genes: I6I11_04855

125. Phenylalanine transaminase, EC 2.6.1.1, 2.6.1.5, 2.6.1.57, 2.6.1.9
   2-Oxoglutarate + L-Phenylalanine <-> L-Glutamate + Phenylpyruvate  (default)
   Genes: I6I11_07460 or I6I11_12095 or I6I11_12780

126. Phosphoserine transaminase, EC 2.6.1.52
   3-Phosphohydroxypyruvate + L-Glutamate -> 2-Oxoglutarate + O-Phospho-L-serine  (default)
   Genes: I6I11_13410

127. Succinyldiaminopimelate transaminase, EC 2.6.1.17
   2-Oxoglutarate + N-Succinyl-LL-2,6-diaminoheptanedioate <-> L-Glutamate + N-Succinyl-2-L-amino-6-oxoheptanedioate  (default)
   Genes: I6I11_13340 or I6I11_00975 or I6I11_02840

128. Tryptophan transaminase, EC 2.6.1.27
   2-Oxoglutarate + L-Tryptophan <-> L-Glutamate + Indolepyruvate  (default)
   Genes: I6I11_12780

129. Tyrosine transaminase, EC 2.6.1.1, 2.6.1.5, 2.6.1.57, 2.6.1.9
   2-Oxoglutarate + L-Tyrosine <-> 3-(4-Hydroxyphenyl)pyruvate + L-Glutamate  (default)
   Genes: I6I11_07460 or I6I11_12095 or I6I11_12780

130. 2-keto-4-methylthiobutyrate transamination, EC 2.6.1.5, 2.6.1.57
   2-keto-4-methylthiobutyrate + L-Glutamate -> 2-Oxoglutarate + L-Methionine  (default)

131. 2-succinyl-5-enolpyruvyl-6-hydroxy-3-cyclohexene-1-carboxylate synthase, EC 2.2.1.9
   2-Oxoglutarate + H+ + Isochorismate -> 2-succinyl-5-enolpyruvyl-6-hydroxy-3-cyclohexene-1-carboxylate + CO2  (default)
   Genes: I6I11_11140

132. 2-succinyl-6-hydroxy-2,4-cyclohexadiene 1-carboxylate synthase, EC 4.2.99.20
   2-succinyl-5-enolpyruvyl-6-hydroxy-3-cyclohexene-1-carboxylate -> 2-Succinyl-6-hydroxy-2,4-cyclohexadiene-1-carboxylate + Pyruvate  (default)
   Genes: I6I11_11140

133. O-succinylbenzoate-CoA synthase, EC 4.2.1.113
   2-Succinyl-6-hydroxy-2,4-cyclohexadiene-1-carboxylate -> H2O + O-Succinylbenzoate  (default)

134. O-succinylbenzoate-CoA ligase, EC 6.2.1.26
   ATP + CoA + O-Succinylbenzoate -> AMP + Diphosphate + O-Succinylbenzoyl-CoA  (default)
   Genes: I6I11_11080 and I6I11_11125

135. Pyruvate dehydrogenase, EC 1.2.1.51, 1.2.4.1, 1.8.1.4, 2.3.1.12
   CoA + NAD+ + Pyruvate -> Acetyl-CoA + CO2 + NADH  (default)
   Genes: (I6I11_04870 and I6I11_05115) or (I6I11_10550 and I6I11_04870 and I6I11_05115)

136. Acetyl-CoA C-acetyltransferase, EC 2.3.1.9
   2 Acetyl-CoA <-> Acetoacetyl-CoA + CoA  (default)
   Genes: I6I11_08690 or I6I11_12565 or I6I11_00340

137. 3-hydroxyacyl-CoA dehydrogenase (acetoacetyl-CoA), EC 1.1.1.35
   Acetoacetyl-CoA + H+ + NADH <-> (S)-3-Hydroxybutanoyl-CoA + NAD+  (default)
   Genes: I6I11_08700 or I6I11_00375

138. 3-hydroxyacyl-CoA dehydratase (3-hydroxybutanoyl-CoA), EC 4.2.1.150, 4.2.1.17, 4.2.1.55
   (S)-3-Hydroxybutanoyl-CoA <-> Crotonoyl-CoA + H2O  (default)
   Genes: I6I11_08685 or I6I11_08695 or I6I11_00350

139. Vinylacetyl-CoA Delta-isomerase, EC 5.3.3.3
   Vinylacetyl-CoA <-> Crotonoyl-CoA  (default)

140. 3-hydroxyacyl-CoA dehydrogenase (acetoacetyl-CoA), EC 1.1.1.35
   (S)-3-Hydroxybutanoyl-CoA + NAD+ -> Acetoacetyl-CoA + H+ + NADH  (default)
   Genes: I6I11_08700 or I6I11_00375

141. Acetyl-CoA carboxylase, EC 6.4.1.2
   Acetyl-CoA + ATP + Bicarbonate -> ADP + H+ + Malonyl CoA + Phosphate  (default)
   Genes: I6I11_12325 or I6I11_12590

142. Malonyl-CoA Decarboxylase cytoplasmic, EC 4.1.1.9
   H+ + Malonyl CoA -> Acetyl-CoA + CO2  (default)
   Genes: I6I11_08030 and I6I11_12325 and I6I11_12370

143. Homoserine O trans acetylase, EC 2.3.1.31
   Acetyl-CoA + L-Homoserine -> O Acetyl L homoserine + CoA  (default)
   Genes: I6I11_12060

144. O acetylhomoserine  thiol  lyase, EC 2.5.1.49
   O Acetyl L homoserine + Hydrogen sulfide -> Acetate + L-Homocysteine  (default)
   Genes: I6I11_12065

145. Acetate kinase, EC 2.7.2.1, 2.7.2.15
   Acetate + ATP <-> Acetyl phosphate + ADP  (default)
   Genes: I6I11_07215 or I6I11_07240

146. Acylphosphatase (2), EC 3.6.1.7
   Acetyl phosphate + H2O -> Acetate + H+ + Phosphate  (default)
   Genes: I6I11_04350

147. Succinyl-CoA:acetate CoA transferase, EC 2.8.3.18
   Acetate + Succinyl-CoA <-> Acetyl-CoA + Succinate  (default)
   Genes: I6I11_06610

148. 2-isopropylmalate synthase, EC 2.3.3.13
   3-Methyl-2-oxobutanoate + Acetyl-CoA + H2O -> 3-Carboxy-3-hydroxy-4-methylpentanoate + CoA + H+  (default)
   Genes: I6I11_10155

149. 2-isopropylmalate hydratase, EC 4.2.1.33
   2-Isopropylmaleate + H2O <-> 3-Carboxy-3-hydroxy-4-methylpentanoate  (default)
   Genes: I6I11_01965 and I6I11_01970

150. Phosphotransacetylase, EC 2.3.1.8
   Acetyl-CoA + Phosphate <-> Acetyl phosphate + CoA  (default)
   Genes: I6I11_07220

151. Putrescine acetyltransferase, EC 2.3.1.57
   Acetyl-CoA + Putrescine -> N Acetylputrescine + CoA + H+  (default)

152. N acetylputrescine oxygen oxireductase  deaminating, EC 1.4.3.4
   N Acetylputrescine + H2O + O2 -> Hydrogen peroxide + N4 Acetylaminobutanal + Ammonium  (default)
   Genes: I6I11_12875

153. N4 AcetylaminobutanalNAD oxidoreductase, EC 1.2.1.3
   H2O + N4 Acetylaminobutanal + NAD+ -> 4 Acetamidobutanoate + 2 H+ + NADH  (default)
   Genes: I6I11_07350 or I6I11_08925

154. 4 acetamidobutyrate deacetylase, EC 3.5.1.63
   4 Acetamidobutanoate + H2O -> 4-Aminobutanoate + Acetate  (default)

155. Serine O-acetyltransferase, EC 2.3.1.30
   Acetyl-CoA + L-Serine <-> O-Acetyl-L-serine + CoA  (default)
   Genes: I6I11_06540

156. Cysteine synthase, EC 2.5.1.47, 2.5.1.65
   O-Acetyl-L-serine + Hydrogen sulfide -> Acetate + L-Cysteine  (default)
   Genes: I6I11_06535

157. O-succinylhomoserine lyase (L-cysteine), EC 2.5.1.48
   L-Cysteine + O-Succinyl-L-homoserine -> L-Cystathionine + H+ + Succinate  (default)
   Genes: I6I11_06075

158. Cystathionine b-lyase, EC 4.4.1.8
   L-Cystathionine + H2O -> L-Homocysteine + Ammonium + Pyruvate  (default)
   Genes: I6I11_05560

159. Pyruvate formate lyase, EC 2.3.1.54
   CoA + Pyruvate -> Acetyl-CoA + Formate  (default)
   Genes: I6I11_06275 or I6I11_06285 or (I6I11_06275 and I6I11_06285)

160. Formate dehydrogenase, EC 1.2.1.2
   Formate + NAD+ -> CO2 + NADH  (default)
   Genes: I6I11_11595 or (I6I11_00880 and I6I11_00875)

161. Succinyl-CoA synthetase (ADP-forming), EC 6.2.1.5
   ATP + CoA + Succinate <-> ADP + Phosphate + Succinyl-CoA  (default)
   Genes: I6I11_06610 or (I6I11_09225 and I6I11_09230)

162. 3-oxoadipate CoA-transferase, EC 2.8.3.6
   3-Oxoadipate + Succinyl-CoA -> 3-Oxoadipyl-CoA + Succinate  (default)

163. 3-oxoadipyl-CoA thiolase, EC 2.3.1.16, 2.3.1.174
   CoA + 3-Oxoadipyl-CoA -> Acetyl-CoA + Succinyl-CoA  (default)
   Genes: I6I11_08690

164. Succinyl-coA reductase (NADPH), EC 1.2.1.76
   H+ + NADPH + Succinyl-CoA <-> CoA + NADP+ + Succinic semialdehyde  (default)
   Genes: I6I11_08940

165. Succinate-semialdehyde dehydrogenase (NAD), EC 1.2.1.16, 1.2.1.24
   H2O + NAD+ + Succinic semialdehyde -> 2 H+ + NADH + Succinate  (default)
   Genes: I6I11_08940 or I6I11_12850 or I6I11_12860 or I6I11_00815

166. Succinate-semialdehyde dehydrogenase (NADP), EC 1.2.1.16, 1.2.1.79
   H2O + NADP+ + Succinic semialdehyde -> 2 H+ + NADPH + Succinate  (default)
   Genes: I6I11_08940 or I6I11_09890 or I6I11_12850 or I6I11_12860 or I6I11_00815

167. Tetrahydrodipicolinate succinylase, EC 2.3.1.117
   H2O + Succinyl-CoA + 2,3,4,5-Tetrahydrodipicolinate -> CoA + N-Succinyl-2-L-amino-6-oxoheptanedioate  (default)
   Genes: I6I11_01000

168. Malonyl-CoA-ACP transacylase, EC 2.3.1.-, 2.3.1.0, 2.3.1.39, 2.3.1.85, 2.3.1.86
   Acyl carrier protein + Malonyl CoA + H+ <-> CoA + Malonyl-[acyl-carrier protein]  (default)
   Genes: I6I11_05125 or I6I11_06700

169. Valine transaminase, EC 2.6.1.42, 2.6.1.6
   2-Oxoglutarate + L-Valine <-> 3-Methyl-2-oxobutanoate + L-Glutamate  (default)
   Genes: I6I11_04855

Subsystem: Metabolic pathways